Eosinophil Precursor module
AsthmaMap. Organism: Homo sapiens.

Influences (the arrows give direction, not sign):
- PtdIns(4,5)P2 [Eosinophil precursor:cytosol] -> PtdIns(3,4,5)P3 [Eosinophil precursor:cytosol]
- PtdIns(3,4,5)P3 [Eosinophil precursor:cytosol] -> AKT1; AKT2; AKT3 [Eosinophil precursor:cytosol]
- PtdIns(3,4,5)P3 [Eosinophil precursor:cytosol] -> SOS1; SOS2 [Eosinophil precursor:cytosol]
- AKT1; AKT2; AKT3 [Eosinophil precursor:cytosol] -> BAD [Eosinophil precursor:cytosol]
- AKT1; AKT2; AKT3 [Eosinophil precursor:cytosol] -> CREB1 [Eosinophil precursor:nucleus]
- AKT1; AKT2; AKT3 [Eosinophil precursor:cytosol] -> CASP9 [Eosinophil precursor:cytosol]
- AKT1; AKT2; AKT3 [Eosinophil precursor:cytosol] -> IKBKB; CHUK [Eosinophil precursor:cytosol]
- BAD [Eosinophil precursor:cytosol] -> BCL2 [Eosinophil precursor:mitochondria]
- BAD [Eosinophil precursor:cytosol] -> BCL2L1 [Eosinophil precursor:mitochondria]
- BCL2 [Eosinophil precursor:mitochondria] -> Regulation of Apoptosis by Mitochondrial Proteins [Eosinophil precursor:cytosol]
- Regulation of Apoptosis by Mitochondrial Proteins [Eosinophil precursor:cytosol] -> Anti-apoptosis [Eosinophil precursor:cytosol]
- BCL2L1 [Eosinophil precursor:mitochondria] -> Regulation of Apoptosis by Mitochondrial Proteins [Eosinophil precursor:cytosol]
- CREB1 [Eosinophil precursor:nucleus] -> EGR1 [Eosinophil precursor:cytosol]
- CREB1 [Eosinophil precursor:nucleus] -> MCL1 [Eosinophil precursor:mitochondria]
- EGR1 [Eosinophil precursor:cytosol] -> Cell proliferation [Eosinophil precursor:cytosol]
- MCL1 [Eosinophil precursor:mitochondria] -> Regulation of Apoptosis by Mitochondrial Proteins [Eosinophil precursor:cytosol]
- CASP9 [Eosinophil precursor:cytosol] -> CASP3 [Eosinophil precursor:cytosol]
- CASP3 [Eosinophil precursor:cytosol] -> MCL1 [Eosinophil precursor:mitochondria]
- IKBKB; CHUK [Eosinophil precursor:cytosol] -> NFKBIA; NFKBIB; NFKBIE [Eosinophil precursor:nucleus]
- NFKBIA; NFKBIB; NFKBIE [Eosinophil precursor:nucleus] -> NFKB1;NFKB2; REL;RELA; RELB [Eosinophil precursor:nucleus]
- NFKB1;NFKB2; REL;RELA; RELB [Eosinophil precursor:nucleus] -> BCL2 [Eosinophil precursor:mitochondria]
- SOS1; SOS2 [Eosinophil precursor:cytosol] -> HRAS [Eosinophil precursor:cytosol]
- HRAS [Eosinophil precursor:cytosol] -> RAF1 [Eosinophil precursor:cytosol]
- RAF1 [Eosinophil precursor:cytosol] -> MAP2K1 [Eosinophil precursor:cytosol]
- RAF1 [Eosinophil precursor:cytosol] -> MAP2K2 [Eosinophil precursor:cytosol]
- MAP2K1 [Eosinophil precursor:cytosol] -> MAPK1; MAPK3 [Eosinophil precursor:cytosol]
- MAPK1; MAPK3 [Eosinophil precursor:cytosol] -> ELK1 [Eosinophil precursor:nucleus]
- MAPK1; MAPK3 [Eosinophil precursor:cytosol] -> FOS [Eosinophil precursor:nucleus]
- MAPK1; MAPK3 [Eosinophil precursor:cytosol] -> MYC [Eosinophil precursor:nucleus]
- ELK1 [Eosinophil precursor:nucleus] -> EGR1 [Eosinophil precursor:cytosol]
- ELK1 [Eosinophil precursor:nucleus] -> FOS [Eosinophil precursor:nucleus]
- FOS [Eosinophil precursor:nucleus] -> Cell proliferation [Eosinophil precursor:cytosol]
- MYC [Eosinophil precursor:nucleus] -> Cell proliferation [Eosinophil precursor:cytosol]
- MAP2K2 [Eosinophil precursor:cytosol] -> MAPK1; MAPK3 [Eosinophil precursor:cytosol]
- CSF2RB; CSF2RA [Eosinophil precursor:cytosol] -> YWHAZ [Eosinophil precursor:cytosol]
- CSF2RB; CSF2RA [Eosinophil precursor:cytosol] -> HCK [Eosinophil precursor:cytosol]
- CSF2RB; CSF2RA [Eosinophil precursor:cytosol] -> JAK2 [Eosinophil precursor:cytosol]
- CSF2RB; CSF2RA [Eosinophil precursor:cytosol] -> LYN [Eosinophil precursor:cytosol]
- CSF2RB; CSF2RA [Eosinophil precursor:cytosol] -> PIK3R1; PIK3R2 [Eosinophil precursor:cytosol]
- CSF2RB; CSF2RA [Eosinophil precursor:cytosol] -> GNB2L1 [Eosinophil precursor:cytosol]
- CSF2RB; CSF2RA [Eosinophil precursor:cytosol] -> PTPN11 [Eosinophil precursor:cytosol]
- CSF2RB; CSF2RA [Eosinophil precursor:cytosol] -> SHC1 [Eosinophil precursor:cytosol]
- YWHAZ [Eosinophil precursor:cytosol] -> PIK3R1; PIK3R2 [Eosinophil precursor:cytosol]
- PIK3R1; PIK3R2 [Eosinophil precursor:cytosol] -> PIK3CA; PIK3CB; PIK3CD [Eosinophil precursor:cytosol]
- PIK3CA; PIK3CB; PIK3CD [Eosinophil precursor:cytosol] -> PtdIns(3,4,5)P3 [Eosinophil precursor:cytosol]
- HCK [Eosinophil precursor:cytosol] -> PIK3R1; PIK3R2 [Eosinophil precursor:cytosol]
- JAK2 [Eosinophil precursor:cytosol] -> PTPN11 [Eosinophil precursor:cytosol]
- JAK2 [Eosinophil precursor:cytosol] -> STAT3 [Eosinophil precursor:nucleus]
- JAK2 [Eosinophil precursor:cytosol] -> STAT5B; STAT5A [Eosinophil precursor:cytosol]
- PTPN11 [Eosinophil precursor:cytosol] -> GRB2 [Eosinophil precursor:cytosol]
- GRB2 [Eosinophil precursor:cytosol] -> SOS1; SOS2 [Eosinophil precursor:cytosol]
- STAT3 [Eosinophil precursor:nucleus] -> BCL2 [Eosinophil precursor:mitochondria]
- STAT3 [Eosinophil precursor:nucleus] -> BCL2L1 [Eosinophil precursor:mitochondria]
- STAT3 [Eosinophil precursor:nucleus] -> CCND3 [Eosinophil precursor:nucleus]
- STAT3 [Eosinophil precursor:nucleus] -> MCL1 [Eosinophil precursor:mitochondria]
- STAT3 [Eosinophil precursor:nucleus] -> PIM1 [Eosinophil precursor:cytosol]
- CCND3 [Eosinophil precursor:nucleus] -> Cell proliferation [Eosinophil precursor:cytosol]
- PIM1 [Eosinophil precursor:cytosol] -> Anti-apoptosis [Eosinophil precursor:cytosol]
- PIM1 [Eosinophil precursor:cytosol] -> Cell differentiation [Eosinophil precursor:cytosol]
- STAT5B; STAT5A [Eosinophil precursor:cytosol] -> BCL2L1 [Eosinophil precursor:mitochondria]
- STAT5B; STAT5A [Eosinophil precursor:cytosol] -> CCL2 [Eosinophil precursor:cytosol]
- STAT5B; STAT5A [Eosinophil precursor:cytosol] -> CISH [Eosinophil precursor:nucleus]
- STAT5B; STAT5A [Eosinophil precursor:cytosol] -> CCND1 [Eosinophil precursor:nucleus]
- STAT5B; STAT5A [Eosinophil precursor:cytosol] -> EGR1 [Eosinophil precursor:cytosol]
- STAT5B; STAT5A [Eosinophil precursor:cytosol] -> CSF2 [Eosinophil precursor:extracellular]
- STAT5B; STAT5A [Eosinophil precursor:cytosol] -> PIM1 [Eosinophil precursor:cytosol]
- STAT5B; STAT5A [Eosinophil precursor:cytosol] -> MYC [Eosinophil precursor:nucleus]
- CCL2 [Eosinophil precursor:cytosol] -> Chemokines and adhesion [Eosinophil precursor:cytosol]
- Chemokines and adhesion [Eosinophil precursor:cytosol] -> Inflammatory response [Eosinophil precursor:cytosol]
- CISH [Eosinophil precursor:nucleus] -> Cell differentiation [Eosinophil precursor:cytosol]
- CCND1 [Eosinophil precursor:nucleus] -> Cell proliferation [Eosinophil precursor:cytosol]
- CSF2 [Eosinophil precursor:extracellular] -> CSF2RB; CSF2RA [Eosinophil precursor:cytosol]
- LYN [Eosinophil precursor:cytosol] -> CSF2RB; CSF2RA [Eosinophil precursor:cytosol]
- GNB2L1 [Eosinophil precursor:cytosol] -> PRKCB [Eosinophil precursor:cytosol]
- SHC1 [Eosinophil precursor:cytosol] -> GRB2 [Eosinophil precursor:cytosol]
- SHC1 [Eosinophil precursor:cytosol] -> SOS1; SOS2 [Eosinophil precursor:cytosol]

Genes: CSF2, YWHAZ, PIK3R1, PIK3R2, AKT1, AKT2, AKT3, BAD, CASP9, IKBKB, CHUK, CCL2, EGR1, CSF2RB, CSF2RA, HCK, JAK2, LYN, RACK1, PTPN11, SHC1, CASP3, MAPK1, MAPK3, GRB2, SOS1, SOS2, HRAS, RAF1, STAT5B, STAT5A, MAP2K1, MAP2K2, PIK3CA, PIK3CB, PIK3CD, PIM1, PRKCB, BCL2, BCL2L1, MCL1, CREB1, CISH, CCND1, CCND3, ELK1, FOS, MYC, NFKBIA, NFKBIB, NFKBIE, NFKB1, NFKB2, REL, RELA, RELB, STAT3